ModelSEED biochemistry: EC 1.14.19

116 reactions.

rxn07651 | R07861 | O2 + Linolenate + AH2 <=> 2 H2O + A + Stearidonic acid | EC 1.14.19.-; KEGG R07861; not balanced as written (MI:H:2/N:1/R:1)
rxn22047 | RXN-11680.c | O2 + Linoleate + Donor-H2 <=> 2 H2O + Gamolenic acid + Acceptor | EC 1.14.19.-; MetaCyc RXN-11680; not balanced as written (CPDFORMERROR)
rxn23171 | RXN-12776.c | O2 + Oleate + Donor-H2 <=> 2 H2O + Linoleate + Acceptor | EC 1.14.19.-; MetaCyc RXN-12776; not balanced as written (CPDFORMERROR)
rxn24831 | RXN-8343.c | O2 + Donor-H2 + Linoleoyl-groups <=> 2 H2O + Acceptor + Gamma-linolenoyl-groups | EC 1.14.19.-; MetaCyc RXN-8343; not balanced as written (CPDFORMERROR)
rxn24832 | RXN-8343.d | O2 + Donor-H2 + Linoleoyl-groups <=> 2 H2O + Acceptor + Gamma-linolenoyl-groups | EC 1.14.19.-; MetaCyc RXN-8343; not balanced as written (CPDFORMERROR); obsolete duplicate of rxn24831, rxn24833, rxn24834
rxn24833 | RXN-8343.p | O2 + Donor-H2 + Linoleoyl-groups <=> 2 H2O + Acceptor + Gamma-linolenoyl-groups | EC 1.14.19.-; MetaCyc RXN-8343; not balanced as written (CPDFORMERROR); obsolete duplicate of rxn24831, rxn24832, rxn24834
rxn24834 | RXN-8343.r | O2 + Donor-H2 + Linoleoyl-groups <=> 2 H2O + Acceptor + Gamma-linolenoyl-groups | EC 1.14.19.-; MetaCyc RXN-8343; not balanced as written (CPDFORMERROR); obsolete duplicate of rxn24831, rxn24832, rxn24833
rxn24837 | di-homo-gamma-linolenate delta5 desaturase | O2 + 8,11,14-Icosatrienoate + Donor-H2 <=> 2 H2O + Arachidonate + Acceptor | EC 1.14.19.-; MetaCyc RXN-8346; not balanced as written (CPDFORMERROR)
rxn24838 | di-homo-gamma-linolenate delta5 desaturase | O2 + 8,11,14-Icosatrienoate + Donor-H2 <=> 2 H2O + Arachidonate + Acceptor | EC 1.14.19.-; MetaCyc RXN-8346; not balanced as written (CPDFORMERROR); obsolete duplicate of rxn24837
rxn24842 | eicosatetraenoate delta5 desaturase | O2 + eicosatetraenoate + Donor-H2 <=> 2 H2O + Eicosapentaenoic acid + Acceptor | EC 1.14.19.-; MetaCyc RXN-8350; not balanced as written (CPDFORMERROR)
rxn24843 | eicosatetraenoate delta5 desaturase | O2 + eicosatetraenoate + Donor-H2 <=> 2 H2O + Eicosapentaenoic acid + Acceptor | EC 1.14.19.-; MetaCyc RXN-8350; not balanced as written (CPDFORMERROR); obsolete duplicate of rxn24842
rxn25755 | RXN-9667.c | O2 + Donor-H2 + Linoleoyl-groups <=> 2 H2O + Acceptor + Alpha-linolenoyl-groups | EC 1.14.19.-; MetaCyc RXN-9667; not balanced as written (CPDFORMERROR)
rxn25756 | RXN-9667.d | O2 + Donor-H2 + Linoleoyl-groups <=> 2 H2O + Acceptor + Alpha-linolenoyl-groups | EC 1.14.19.-; MetaCyc RXN-9667; not balanced as written (CPDFORMERROR); obsolete duplicate of rxn25755, rxn25757
rxn25757 | RXN-9667.r | O2 + Donor-H2 + Linoleoyl-groups <=> 2 H2O + Acceptor + Alpha-linolenoyl-groups | EC 1.14.19.-; MetaCyc RXN-9667; not balanced as written (CPDFORMERROR); obsolete duplicate of rxn25755, rxn25756
rxn40493 | unnamed reaction | O2 + 2 H+ + (11Z,14Z)-Icosadienoyl-CoA + 2 FERROCYTOCHROME-B5 <=> 2 H2O + 8,11,14-Icosatrienoyl-CoA + 2 FERRICYTOCHROME-B5 | EC 1.14.19.-; MetaCyc RXN-17105
rxn41660 | unnamed reaction | O2 + 2 H+ + 2 FERROCYTOCHROME-B5 + CPD-17484 <=> 2 H2O + 2 FERRICYTOCHROME-B5 + CPD-17483 | EC 1.14.19.bc; MetaCyc RXN-16237
rxn41792 | unnamed reaction | O2 + 2 H+ + 2 2,4-Dibromophenol + 2 Reduced-ferredoxins <=> 2 H2O + 2 Oxidized-ferredoxins + 3,3',5,5'-tetrabromo-2,2'-biphenyldiol | EC 1.14.19.M18; MetaCyc RXN-19099
rxn42161 | unnamed reaction | O2 + Donor-H2 + Mycolipanoyl-CoA <=> 2 H2O + Acceptor + Mycolipenyl-CoA | EC 1.14.19.M9; MetaCyc RXN-17314; not balanced as written (CPDFORMERROR)
rxn42951 | unnamed reaction | O2 + Eriodictyol + Reduced flavin <=> 2 H2O + 2 H+ + Luteolin + Flavin | EC 1.14.19.bi; MetaCyc RXN-7653
rxn06134 | MGDG specific palmitate delta-7 desaturase  [SP:A8J015_CHLRE] | O2 + 2 H+ + strcoa + 2 Ferrocytochrome b5 <=> H2O + Oleoyl-CoA + 2 Ferricytochrome b5 | EC 1.14.19.1; also called MGDG specific palmitate delta-7 desaturase [SP:A8J015_CHLRE]; steroyl-CoA,hydrogen-donor:oxygen oxidoreductase; not balanced as written (CPDFORMERROR)
rxn14024 | steroyl-CoA,hydrogen-donor:oxygen oxidoreductase | O2 + 2 H+ + strcoa + 2 Ferrocytochrome b5 <=> 2 H2O + Oleoyl-CoA + 2 Ferricytochrome b5 | EC 1.14.19.1; KEGG R02222; not balanced as written (CPDFORMERROR)
rxn17118 | delta9-desaturase | O2 + 2 H+ + strcoa + 2 FERROCYTOCHROME-B5 <=> 2 H2O + cis-octadec-9-enoyl-coa + 2 FERRICYTOCHROME-B5 | EC 1.14.19.1; MetaCyc 1.14.19.1-RXN; also called Acyl-CoA desaturase; Fatty acid desaturase; Stearoyl-CoA 9-desaturase; Stearoyl-CoA desaturase
rxn17119 | delta9-desaturase | O2 + 2 H+ + strcoa + 2 FERROCYTOCHROME-B5 <=> 2 H2O + cis-octadec-9-enoyl-coa + 2 FERRICYTOCHROME-B5 | EC 1.14.19.1; MetaCyc 1.14.19.1-RXN; also called Acyl-CoA desaturase; Fatty acid desaturase; Stearoyl-CoA 9-desaturase; Stearoyl-CoA desaturase; obsolete duplicate of rxn17118, rxn27469
rxn27469 | Acyl-CoA desaturase | O2 + 2 H+ + strcoa + 2 FERROCYTOCHROME-B5 <=> 2 H2O + cis-octadec-9-enoyl-coa + 2 FERRICYTOCHROME-B5 | EC 1.14.19.1; MetaCyc 1.14.19.1-RXN; also called Fatty acid desaturase; Stearoyl-CoA 9-desaturase; Stearoyl-CoA desaturase; delta(9)-desaturase; obsolete duplicate of rxn17118, rxn17119
rxn06369 | Acyl-[acyl-carrier-protein],hydrogen-donor:oxygen oxidoreductase | O2 + AH2 + Stearoyl-[acyl-carrier protein] <=> 2 H2O + 3 H+ + A + Octadecenoyl-ACP | EC 1.14.19.2; KEGG R03370; not balanced as written (MI:H:5/N:1/R:1|CI:4)
rxn11698 | plastid acyl-ACP desaturase  [SP:A8IQB8_CHLRE] | O2 + hexadecanoyl-acp + AH2 <=> H2O + A + hexadecenoyl-[acyl-carrier protein] | EC 1.14.19.2; also called plastid acyl-ACP desaturase [SP:A8IQB8_CHLRE]; not balanced as written (MI:C:-11/H:-20/N:-1/O:-8/P:-1/R:1|CI:2)
rxn12017 | R08161 | O2 + hexadecanoyl-acp + AH2 <=> 2 H2O + A + hexadecenoyl-[acyl-carrier protein] | EC 1.14.19.2; KEGG R08161; not balanced as written (MI:C:-11/H:-18/N:-1/O:-7/P:-1/R:1|CI:2)
rxn17120 | acyl-[acyl-carrier protein],hydrogen-donor:oxygen oxidoreductase | O2 + Stearoyl-[acyl-carrier protein] + Donor-H2 <=> 2 H2O + Acceptor + Oleoyl-ACPs | EC 1.14.19.2; MetaCyc 1.14.19.2-RXN; also called Acyl-[acyl-carrier protein] desaturase; Stearyl acyl carrier protein desaturase; Stearyl-ACP desaturase; acyl-[acyl-carrier-protein] desaturase; not balanced as written (CPDFORMERROR)
rxn24508 | RXN-7903.c | O2 + H+ + Stearoyl-[acyl-carrier protein] + Reduced-ferredoxins <=> 2 H2O + Oleoyl-ACPs + Oxidized-ferredoxins | EC 1.14.19.2; MetaCyc RXN-7903
rxn24509 | RXN-7903.d | O2 + H+ + Stearoyl-[acyl-carrier protein] + Reduced-ferredoxins <=> 2 H2O + Oleoyl-ACPs + Oxidized-ferredoxins | EC 1.14.19.2; MetaCyc RXN-7903; obsolete duplicate of rxn24508
rxn27470 | Acyl-[acyl-carrier protein] desaturase | O2 + Stearoyl-[acyl-carrier protein] + Donor-H2 <=> 2 H2O + Acceptor + Oleoyl-ACPs | EC 1.14.19.2; MetaCyc 1.14.19.2-RXN; also called Stearyl acyl carrier protein desaturase; Stearyl-ACP desaturase; acyl-[acyl-carrier protein],hydrogen-donor:oxygen oxidoreductase; acyl-[acyl-carrier-protein] desaturase; not balanced as written (CPDFORMERROR); obsolete duplicate of rxn17120
rxn40707 | unnamed reaction | O2 + H+ + Stearoyl-[acyl-carrier protein] + 2 Reduced-ferredoxins <=> 2 H2O + Oleoyl-ACPs + 2 Oxidized-ferredoxins | EC 1.14.19.2; MetaCyc RXN-7903; not balanced as written (CI:1)
rxn06492 | Linoleoyl-CoA, hydrogen-donor:oxygen oxidoreductase | O2 + Linoleoyl-CoA + AH2 <=> 2 H2O + gamma-Linolenoyl-CoA + A | EC 1.14.19.3; KEGG R03814; not balanced as written (MI:H:2/N:1/R:1)
rxn07179 | Linoleoyl-CoA,hydrogen-donor:oxygen oxidoreductase | O2 + Linoleate + AH2 <=> 2 H2O + Gamolenic acid + A | EC 1.14.19.3; KEGG R07063; not balanced as written (MI:H:2/N:1/R:1)
rxn07723 | R07933 | O2 + AH2 + alpha-Linolenoyl-CoA <=> 2 H2O + A + Stearidonoyl-CoA | EC 1.14.19.3; KEGG R07933; not balanced as written (MI:H:2/N:1/R:1)
rxn17121 | delta6-fatty acyl-CoA desaturase | O2 + Linoleoyl-CoA + Donor-H2 <=> 2 H2O + gamma-Linolenoyl-CoA + Acceptor | EC 1.14.19.3; MetaCyc 1.14.19.3-RXN; also called Fatty acid 6-desaturase; Fatty acid delta(6)-desaturase; Linoleate desaturase; Linoleic acid desaturase; not balanced as written (CPDFORMERROR)
rxn27471 | delta(6)-fatty acyl-CoA desaturase | O2 + Linoleoyl-CoA + Donor-H2 <=> 2 H2O + gamma-Linolenoyl-CoA + Acceptor | EC 1.14.19.3; MetaCyc 1.14.19.3-RXN; also called Fatty acid 6-desaturase; Fatty acid delta(6)-desaturase; Linoleate desaturase; Linoleic acid desaturase; not balanced as written (CPDFORMERROR); obsolete duplicate of rxn17121
rxn42505 | unnamed reaction | O2 + 2 H+ + (9Z,12Z,15Z,18Z)-Tetracosatetraenoyl-CoA + 2 FERROCYTOCHROME-B5 <=> 2 H2O + (6Z,9Z,12Z,15Z,18Z)-Tetracosapentaenoyl-CoA + 2 FERRICYTOCHROME-B5 | EC 1.14.19.3; MetaCyc RXN-17112
rxn17122 | EFD1 | O2 + Phytosphingosine + Donor-H2 <=> 2 H2O + Acceptor + 4-hydroxy-trans-8-sphingenine | EC 1.14.19.4; MetaCyc 1.14.19.4-RXN; also called BoDES8; SLD; delta8 fatty acid desaturase; delta8-desaturase; not balanced as written (CPDFORMERROR)
rxn46128 | unnamed reaction | O2 + 2 H+ + 2 FERROCYTOCHROME-B5 + a [glycerolipid]-(11Z,14Z)-icosa-11,14-dienoate <=> 2 H2O + 2 FERRICYTOCHROME-B5 + CPD-17283 | EC 1.14.19.4; MetaCyc RXN-16099
rxn17123 | Z/E11-desaturase | O2 + ACYL-COA + Donor-H2 <=> 2 H2O + Acceptor + Delta-11-acyl-CoAs | EC 1.14.19.5; MetaCyc 1.14.19.5-RXN; also called Cro-PG; TpDESN; acyl-CoA,hydrogen donor:oxygen delta11-oxidoreductase; delta11 desaturase; not balanced as written (CPDFORMERROR)
rxn40685 | unnamed reaction | O2 + 2 H+ + Myristoyl-CoA + 2 FERROCYTOCHROME-B5 <=> 2 H2O + (11Z)-Tetradecenoyl-CoA + 2 FERRICYTOCHROME-B5 | EC 1.14.19.5; MetaCyc 1.14.99.32-RXN
rxn25694 | delta12 fatty acid desaturase | O2 + cis-octadec-9-enoyl-coa + Donor-H2 <=> 2 H2O + Linoleoyl-CoA + Acceptor | EC 1.14.19.6; MetaCyc RXN-9601; also called acyl-CoA,hydrogen donor:oxygen delta12-oxidoreductase; delta12 desaturase; delta12(omega6)-desaturase; delta12-desaturase; not balanced as written (CPDFORMERROR)
rxn25695 | delta12 fatty acid desaturase | O2 + cis-octadec-9-enoyl-coa + Donor-H2 <=> 2 H2O + Linoleoyl-CoA + Acceptor | EC 1.14.19.6; MetaCyc RXN-9601; also called acyl-CoA,hydrogen donor:oxygen delta12-oxidoreductase; delta12 desaturase; delta12(omega6)-desaturase; delta12-desaturase; not balanced as written (CPDFORMERROR); obsolete duplicate of rxn25694
rxn25758 | RXN-9669.c | O2 + Donor-H2 + Oleoyl-groups <=> 2 H2O + Acceptor + Linoleoyl-groups | EC 1.14.19.6; MetaCyc RXN-9669; not balanced as written (CPDFORMERROR)
rxn25759 | RXN-9669.d | O2 + Donor-H2 + Oleoyl-groups <=> 2 H2O + Acceptor + Linoleoyl-groups | EC 1.14.19.6; MetaCyc RXN-9669; not balanced as written (CPDFORMERROR); obsolete duplicate of rxn25758, rxn25760
rxn25760 | RXN-9669.r | O2 + Donor-H2 + Oleoyl-groups <=> 2 H2O + Acceptor + Linoleoyl-groups | EC 1.14.19.6; MetaCyc RXN-9669; not balanced as written (CPDFORMERROR); obsolete duplicate of rxn25758, rxn25759
rxn45103 | unnamed reaction | O2 + 2 H+ + cis-octadec-9-enoyl-coa + 2 FERROCYTOCHROME-B5 <=> 2 H2O + Linoleoyl-CoA + 2 FERRICYTOCHROME-B5 | EC 1.14.19.6; MetaCyc RXN-9601
rxn15827 | (S)-2-hydroxypropylphosphonate,NADH:oxygen epoxidase | NADH + O2 + H+ + 2-Hydroxypropylphosphonate => 2 H2O + NAD + Fosfomycin | EC 1.14.19.7; KEGG R08863; MetaCyc RXN-9011; also called (S)-2-hydroxypropylphosphonate epoxidase; (S)-2-hydroxypropylphosphonic acid epoxidase; 2-hydroxypropylphosphonic acid epoxidase; Fom4
rxn40051 | pentalenolactone-reduced-ferredoxin:oxygen oxidoreductase (pentalenolactone forming) | O2 + 2 H+ + 2 Reducedferredoxin + Pentalenolactone F <=> 2 H2O + 2 Oxidizedferredoxin + Pentalenolactone | EC 1.14.19.8; KEGG R10162; not balanced as written (CI:2)
rxn47874 | unnamed reaction | O2 + 2 H+ + pentalenolactone F + 2 Reduced-ferredoxins <=> 2 H2O + PA 132 + 2 Oxidized-ferredoxins | EC 1.14.19.8; MetaCyc RXN-12653
rxn47634 | unnamed reaction | O2 + 2 H+ + Icosanoyl-CoA + 2 FERROCYTOCHROME-B5 <=> 2 H2O + delta5-eicosenoyl-CoA + 2 FERRICYTOCHROME-B5 | EC 1.14.19.10; MetaCyc RXN-8372
rxn40638 | unnamed reaction | O2 + Oleoyl-ACPs + 2 Reduced-ferredoxins <=> 2 H2O + 2 Oxidized-ferredoxins + 4Z-9Z-Octadec-4-9-dienoyl-acp | EC 1.14.19.11; MetaCyc RXN-17167; not balanced as written (CI:2)
rxn42179 | unnamed reaction | O2 + 2 H+ + Alpha-linolenoyl-groups + 2 FERROCYTOCHROME-B5 <=> 2 H2O + 2 FERRICYTOCHROME-B5 + Coniferonoyl-Lipid | EC 1.14.19.12; MetaCyc RXN-13857
rxn44136 | unnamed reaction | O2 + 2 H+ + 16:2-delta9,12-CoA + 2 FERROCYTOCHROME-B5 <=> 2 H2O + 16:3-delta9,12,15-CoA + 2 FERRICYTOCHROME-B5 | EC 1.14.19.13; MetaCyc RXN-9617
rxn43065 | unnamed reaction | O2 + Donor-H2 + Linoleoyl-groups <=> 2 H2O + Acceptor + Calendoyl-Lipid | EC 1.14.19.14; MetaCyc RXN-8411; not balanced as written (CPDFORMERROR)
rxn40966 | (Z)-11-hexadecenoyl-CoA (E,Z)-10,12 desaturase | O2 + Donor-H2 + (11Z)-hexadecenoyl-CoA <=> 2 H2O + Acceptor + (10E,12Z)-10,12-hexadecadienoyl-CoA | EC 1.14.19.15; MetaCyc RXN-15113; not balanced as written (CPDFORMERROR)
rxn40738 | unnamed reaction | O2 + 2 H+ + 2 FERROCYTOCHROME-B5 + Linoleoyl-groups <=> 2 H2O + 2 FERRICYTOCHROME-B5 + Punicoyl-Lipid | EC 1.14.19.16; MetaCyc RXN-8412
rxn44415 | unnamed reaction | O2 + 2 H+ + 2 FERROCYTOCHROME-B5 + Glucosyl-acyl-sphinganines <=> 2 H2O + Glucocerebroside + 2 FERRICYTOCHROME-B5 | EC 1.14.19.17; MetaCyc RXN-11341
rxn46122 | unnamed reaction | O2 + 2 H+ + Ceramide + 2 FERROCYTOCHROME-B5 <=> 2 H2O + 2 FERRICYTOCHROME-B5 + Sphinga-4E-8E-dienine-Ceramides | EC 1.14.19.18; MetaCyc RXN-16374
rxn48245 | unnamed reaction | O2 + 2 H+ + 2 FERROCYTOCHROME-B5 + Sphinga-4E-8E-dienine-Ceramides <=> 2 H2O + 2 FERRICYTOCHROME-B5 + Sphing-4-8-10-trienine-ceramides | EC 1.14.19.19; MetaCyc RXN-16338
rxn42628 | unnamed reaction | O2 + 2 H+ + 5alpha-Cholesta-7,24-dien-3beta-ol + 2 FERROCYTOCHROME-B5 <=> 2 H2O + 7-Dehydrodesmosterol + 2 FERRICYTOCHROME-B5 | EC 1.14.19.20; MetaCyc RXN-11887
rxn46082 | unnamed reaction | O2 + H+ + Cholesterol + NADH-P-OR-NOP <=> 2 H2O + Provitamin D3 + NAD-P-OR-NOP | EC 1.14.19.21; MetaCyc RXN-16379
rxn41575 | unnamed reaction | O2 + 2 H+ + 1,2-(9Z-octadecenoyl)-sn-glycero-3-phosphocholine + 2 FERROCYTOCHROME-B5 <=> 2 H2O + 1-18:2-2-18:1-phosphatidylcholine + 2 FERRICYTOCHROME-B5 | EC 1.14.19.22; MetaCyc RXN-8320
rxn42085 | unnamed reaction | O2 + 2 H+ + 1-(9Z-octadecenoyl)-2-(7Z,10Z,13Z-hexadecatrienoyl)-3-O-beta-D-galactosyl-sn-glycerol + 2 Reduced-ferredoxins <=> 2 H2O + 1-(9Z,12Z-octadecadienoyl)-2-(7Z,10Z,13Z-hexadecatrienoyl)-3-O-beta-D-galactosyl-sn-glycerol + 2 Oxidized-ferredoxins | EC 1.14.19.23; MetaCyc RXN-8300
rxn44460 | unnamed reaction | O2 + 2 H+ + Myristoyl-CoA + 2 FERROCYTOCHROME-B5 <=> 2 H2O + (11E)-Tetradecenoyl-CoA + 2 FERRICYTOCHROME-B5 | EC 1.14.19.24; MetaCyc 1.14.99.31-RXN
rxn40623 | unnamed reaction | O2 + 2 H+ + 1-18:2-2-18:1-phosphatidylcholine + 2 FERROCYTOCHROME-B5 <=> 2 H2O + 1-18:3-2-18:1-phosphatidylcholine + 2 FERRICYTOCHROME-B5 | EC 1.14.19.25; MetaCyc RXN-8321
rxn40632 | unnamed reaction | O2 + H+ + Palmitoyl-ACP + 2 Reduced-ferredoxins <=> 2 H2O + Delta6-hexadecenoyl-ACPs + 2 Oxidized-ferredoxins | EC 1.14.19.26; MetaCyc RXN-8388; not balanced as written (CI:3)
rxn40932 | unnamed reaction | O2 + 2 H+ + 2 Reduced-ferredoxins + 1-acyl-2-palmitoyl-glycerolipids <=> 2 H2O + 2 Oxidized-ferredoxins + 1-acyl-2-palmitoleoyl-glycerolipids | EC 1.14.19.27; MetaCyc RXN-16388
rxn43777 | unnamed reaction | O2 + 2 H+ + 2 Reduced-ferredoxins + 1-Stearoyl-L-Phosphatidate <=> 2 H2O + 2 Oxidized-ferredoxins + 1-Oleoyl-L-Phosphatidate | EC 1.14.19.28; MetaCyc RXN-16023
rxn43251 | unnamed reaction | O2 + 2 H+ + 2 FERROCYTOCHROME-B5 + Phytoceramides <=> 2 H2O + 2 FERRICYTOCHROME-B5 + 4-Hydroxysphing-8Z-enine-ceramides | EC 1.14.19.29; MetaCyc RXN-16375
rxn42560 | di-homo-gamma-linolenate delta5 desaturase | O2 + 2 H+ + 2 FERROCYTOCHROME-B5 + CPD-17283 <=> 2 H2O + 2 FERRICYTOCHROME-B5 + CPD-17284 | EC 1.14.19.30; MetaCyc RXN-8346
rxn42446 | unnamed reaction | O2 + 2 H+ + 2 FERROCYTOCHROME-B5 + CPD-17363 <=> 2 H2O + 2 FERRICYTOCHROME-B5 + CPD-17366 | EC 1.14.19.31; MetaCyc RXN-16111
rxn45230 | unnamed reaction | O2 + 2 H+ + Palmitoyl-CoA + 2 FERROCYTOCHROME-B5 <=> 2 H2O + 2 FERRICYTOCHROME-B5 + (14Z)-hexadec-14-enoyl-CoA | EC 1.14.19.32; MetaCyc RXN-16231
rxn45860 | unnamed reaction | O2 + 2 H+ + 2 FERROCYTOCHROME-B5 + Gamma-linolenoyl-groups <=> 2 H2O + 2 FERRICYTOCHROME-B5 + CPD-17410 | EC 1.14.19.33; MetaCyc RXN-16159
rxn42112 | unnamed reaction | O2 + 2 H+ + 2 FERROCYTOCHROME-B5 + Oleoyl-groups <=> 2 H2O + 2 FERRICYTOCHROME-B5 + CPD-17285 | EC 1.14.19.34; MetaCyc RXN-8392
rxn40976 | unnamed reaction | O2 + 2 H+ + 1,2-(9Z,12Z-octadecadienoyl)-3-O-beta-D-galactosyl-sn-glycerol + 2 Reduced-ferredoxins <=> 2 H2O + 1-(9Z,12Z-octadecadienoyl)-2-(9Z,12Z,15Z-octadecatrienoyl)-3-O-beta-D-galactosyl-sn-glycerol + 2 Oxidized-ferredoxins | EC 1.14.19.35; MetaCyc RXN-8367
rxn44897 | unnamed reaction | O2 + 2 H+ + 2 Reduced-ferredoxins + 1-Linoleoyl-2-acyl-glycerolipids <=> 2 H2O + 2 Oxidized-ferredoxins + 1-alpha-Linolenoyl-2-acyl-glycerolipids | EC 1.14.19.36; MetaCyc RXN-16994
rxn42239 | unnamed reaction | O2 + 2 H+ + (11Z,14Z)-Icosadienoyl-CoA + 2 FERROCYTOCHROME-B5 <=> 2 H2O + (5Z,11Z,14Z)-icosa-5,11,14-trienoyl-CoA + 2 FERRICYTOCHROME-B5 | EC 1.14.19.37; MetaCyc RXN-11677
rxn42627 | unnamed reaction | O2 + 2 H+ + 2 FERROCYTOCHROME-B5 + CPD-17278 <=> 2 H2O + 2 FERRICYTOCHROME-B5 + CPD-17279 | EC 1.14.19.38; MetaCyc RXN-11682
rxn46699 | unnamed reaction | O2 + 2 H+ + 2 FERROCYTOCHROME-B5 + Linoleoyl-groups <=> 2 H2O + 2 FERRICYTOCHROME-B5 + Glycerolipid-crepenynate | EC 1.14.19.39; MetaCyc 1.14.99.33-RXN
rxn42063 | unnamed reaction | O2 + 2 H+ + 2 Reduced-ferredoxins + 5-hexenoyl-ACPs <=> 2 H2O + 2 Oxidized-ferredoxins + 5-hexynoyl-ACPs | EC 1.14.19.40; MetaCyc RXN-16464, RXN-16466
rxn42692 | unnamed reaction | O2 + Reduced flavin + (24S)-methylcholest-5-en-3beta-ol <=> 2 H2O + H+ + Brassicasterol + Flavin | EC 1.14.19.41; MetaCyc RXN-8352
rxn41129 | unnamed reaction | O2 + 2 H+ + 1-(9Z,12Z,15Z-octadecatrienoyl)-2-hexadecanoyl-3-O-beta-D-galactosyl-sn-glycerol + 2 Reduced-ferredoxins <=> 2 H2O + 1-(9Z,12Z,15Z-octadecatrienoyl)-2-(7Z-hexadecenoyl)-3-O-beta-D-galactosyl-sn-glycerol + 2 Oxidized-ferredoxins | EC 1.14.19.42; MetaCyc RXN-8307
rxn42464 | unnamed reaction | O2 + 2 H+ + 1-18:1-2-16:0-phosphatidylglycerol + 2 Reduced-ferredoxins <=> 2 H2O + 1-(9Z-octadecenoyl)-2-(3E-hexadecenoyl)-sn-glycero-3-phospho-(1'-sn-glycerol) + 2 Oxidized-ferredoxins | EC 1.14.19.43; MetaCyc RXN-1725
rxn47041 | unnamed reaction | O2 + 2 H+ + 8,11,14-Icosatrienoyl-CoA + 2 FERROCYTOCHROME-B5 <=> 2 H2O + Arachidonyl-CoA + 2 FERRICYTOCHROME-B5 | EC 1.14.19.44; MetaCyc RXN-16064
rxn46139 | unnamed reaction | O2 + 2 H+ + 2 Reduced-ferredoxins + 1-oleoyl-2-acyl-glycerolipids <=> 2 H2O + 2 Oxidized-ferredoxins + 1-Linoleoyl-2-acyl-glycerolipids | EC 1.14.19.45; MetaCyc RXN-16386
rxn43721 | unnamed reaction | O2 + 2 H+ + Linoleoyl-groups + 2 Reduced-ferredoxins <=> 2 H2O + Gamma-linolenoyl-groups + 2 Oxidized-ferredoxins | EC 1.14.19.46; MetaCyc RXN-8343
rxn45396 | alpha-linolenate delta6-desaturase | O2 + 2 H+ + Alpha-linolenoyl-groups + 2 FERROCYTOCHROME-B5 <=> 2 H2O + 2 FERRICYTOCHROME-B5 + CPD-17278 | EC 1.14.19.47; MetaCyc RXN-8347
rxn41085 | unnamed reaction | NADPH + O2 + H+ + 2-methyl-2-butanol => 2 H2O + NADP + methylbutenol | EC 1.14.19.48; MetaCyc RXN-17619; Rhea 50368, 50369, 50370, 50371
rxn47665 | unnamed reaction | O2 + Cl- + FADH2 + Tetracycline => 2 H2O + FAD + Chlortetracycline | EC 1.14.19.49; MetaCyc RXN-17996; Rhea 50712, 50713, 50714, 50715
rxn43050 | unnamed reaction | O2 + 4'-O-Methylnorbelladine + Reduced flavin <=> 2 H2O + H+ + Flavin + (4aS,10bR)-noroxomaritidine | EC 1.14.19.50; MetaCyc RXN-18142
rxn43004 | unnamed reaction | O2 + (+)-Reticuline + Reduced flavin <=> 2 H2O + 2 H+ + Flavin + (S)-Corytuberine | EC 1.14.19.51; MetaCyc RXN-9314
rxn44738 | unnamed reaction | 2 O2 + 2 Reduced flavin + 2-amino-3-{[cyano(1H-indol-3-yl)methyl]sulfanyl}propanoic acid <=> 4 H2O + CO2 + 2 H+ + HCN + 2 Flavin + 3-thiazol-2'-yl-indole | EC 1.14.19.52; MetaCyc RXN-18199
rxn40859 | unnamed reaction | O2 + 2 H+ + Retinol + 2 Reduced-adrenal-ferredoxins <=> 2 H2O + 2 Oxidized-adrenal-ferredoxins + all-trans-3,4-didehydroretinol | EC 1.14.19.53; MetaCyc RXN-18778
rxn40652 | unnamed reaction | O2 + (+)-Reticuline + Reduced flavin <=> 2 H2O + H+ + 1,2-Dehydroreticuline + Flavin | EC 1.14.19.54; MetaCyc RXN-8142
rxn41482 | unnamed reaction | 2 NADPH + 2 O2 + 5 H+ + Protocatechuate + 2 HBr => 4 H2O + 2 NADP + CO2 + 3,5-dibromobenzene-1,2-diol | EC 1.14.19.55; MetaCyc RXN-19114; Rhea 56368, 56369, 56370, 56371
rxn48303 | unnamed reaction | 2 O2 + 2 H+ + 2 Cl- + 2 FADH2 + PltL-pyrrole-2-carboxylate <=> 4 H2O + 2 FAD + PltL-Cl2-pyrrole-2-carboxylate | EC 1.14.19.56; MetaCyc RXN-19067
rxn47162 | unnamed reaction | 3 O2 + 3 H+ + 3 HBr + 3 FADH2 + Bmp1-pyrrole-2-carboxylate <=> 6 H2O + 3 FAD + Bmp1-tribromopyrrole-2-carboxylate | EC 1.14.19.57; MetaCyc RXN-19072
rxn42431 | unnamed reaction | O2 + L-Tryptophan + H+ + Cl- + FADH2 => 2 H2O + FAD + 5-chloro-L-tryptophan | EC 1.14.19.58; MetaCyc RXN-11104; Rhea 55896, 55897, 55898, 55899
rxn42532 | unnamed reaction | O2 + H+ + Cl- + D-Tryptophan + FADH2 => 2 H2O + FAD + 6-chloro-D-tryptophan | EC 1.14.19.59; MetaCyc RXN-19634; Rhea 56528, 56529, 56530, 56531
rxn48205 | unnamed reaction | O2 + H+ + Cl- + FADH2 + 7-Chloro-L-tryptophan => 2 H2O + FAD + 6,7-dichloro-L-tryptophan | EC 1.14.19.60; MetaCyc RXN-19122; Rhea 55904, 55905, 55906, 55907
rxn42918 | unnamed reaction | O2 + 2 H+ + 2 Reduced-ferredoxins + (2S)-2-amino-4-[(2R)-2-amino-3-hydroxypropoxy]butanoate <=> 2 H2O + 2 Oxidized-ferredoxins + (2S,3E)-2-amino-4-[(2R)-2-amino-3-hydroxypropoxy]but-3-enoate | EC 1.14.19.61; MetaCyc RXN-18802
rxn42142 | unnamed reaction | O2 + Loganate + Reduced flavin <=> 2 H2O + Flavin | EC 1.14.19.62; MetaCyc RXN-4522; not balanced as written (MI:C:-16/H:-22/O:-10)
rxn42585 | unnamed reaction | O2 + Pratensein + Reduced flavin <=> 2 H2O + H+ + Flavin + 5-hydroxy-pseudobaptigenin | EC 1.14.19.63; MetaCyc RXN-11547
rxn47894 | unnamed reaction | O2 + (S)-Cheilanthifoline + Reduced flavin <=> 2 H2O + H+ + Stylopine + Flavin | EC 1.14.19.64; MetaCyc 1.1.3.32-RXN
rxn44672 | unnamed reaction | O2 + (S)-Scoulerine + Reduced flavin <=> 2 H2O + H+ + (S)-Cheilanthifoline + Flavin | EC 1.14.19.65; MetaCyc 1.14.21.2-RXN
rxn46839 | unnamed reaction | O2 + (S)-N-Methylcoclaurine + (R)-N-Methylcoclaurine + Reduced flavin <=> 2 H2O + H+ + Berbamunine + Flavin | EC 1.14.19.66; MetaCyc 1.1.3.34-RXN
rxn46492 | unnamed reaction | O2 + (R)-Reticuline + Reduced flavin <=> 2 H2O + H+ + Salutaridine + Flavin | EC 1.14.19.67; MetaCyc 1.1.3.35-RXN
rxn41547 | unnamed reaction | O2 + Isocorypalmine + Reduced flavin <=> 2 H2O + H+ + (S)-Canadine + Flavin | EC 1.14.19.68; MetaCyc 1.1.3.36-RXN
rxn43741 | unnamed reaction | O2 + 2 H+ + 2 Flaviolin + 2 Reduced-ferredoxins <=> 2 H2O + 3,3'-Biflaviolin + 2 Oxidized-ferredoxins | EC 1.14.19.69; MetaCyc RXN-9932
rxn42808 | unnamed reaction | O2 + 2 H+ + 2 Reduced-ferredoxins + Cyclo(L-tyrosyl-L-tyrosyl) <=> 2 H2O + 2 Oxidized-ferredoxins + Mycocyclosin | EC 1.14.19.70; MetaCyc RXN-14313
rxn41758 | unnamed reaction | O2 + Reduced flavin + Tryprostatin A <=> 2 H2O + H+ + Flavin + Fumitremorgin C | EC 1.14.19.71; MetaCyc RXN-14415
rxn45933 | unnamed reaction | O2 + Matairesinol + Reduced flavin <=> 2 H2O + H+ + Flavin + ((3R,4R)-4-(2H-1,3-benzodioxol-5-ylmethyl)-3-[(4-hydroxy-3-methoxyphenyl)methyl]oxolan-2-one | EC 1.14.19.72; MetaCyc RXN-16360
rxn41147 | unnamed reaction | O2 + (S)-Scoulerine + Reduced flavin <=> 2 H2O + H+ + Flavin + (S)-nandinine | EC 1.14.19.73; MetaCyc RXN-15538
rxn41588 | unnamed reaction | O2 + (+)-Pinoresinol + Reduced flavin <=> 2 H2O + H+ + Flavin + (+)-piperitol | EC 1.14.19.74; MetaCyc RXN-8695